MNXR186369: reaction in the MetaNetX namespace

Reaction: malonyl-CoA (MNXM1106093) + Holo-malonate-decarboxylases (MNXM728738) = H(+) (MNXM1) + CoA (MNXM727276) + a malonyl-[holo malonate decarboxylase acyl-carrier protein] (MNXM7505)
Mass and charge balanced.
Compounds:
- malonyl-CoA (MNXM1106093; chebi:57384), C24H33N7O19P3S, charge -5, SMILES CC(C)(COP(=O)([O-])OP(=O)([O-])OC[C@H]1O[C@@H](N2C=NC3=C2N=CN=C3N)[C@H](O)[C@@H]1OP(=O)([O-])[O-])[C@@H](O)C(=O)NCCC(=O)NCCSC(=O)CC(=O)[O-]
- Holo-malonate-decarboxylases (MNXM728738; seedM:cpd27259), C29H45N8O21P3S*2, charge -2, SMILES [*][NH2+][C@@H](COP(=O)([O-])OC[C@H]1O[C@H](O[C@@H]2[C@H](O)[C@@H](COP(=O)([O-])OP(=O)([O-])OCC(C)(C)[C@@H](O)C(=O)NCCC(=O)NCCS)O[C@H]2N2C=NC3=C(N)N=CN=C32)[C@H](O)[C@@H]1O)C([*])=O
- H(+) (MNXM1; mnx:PROTON), H, charge 1, SMILES [H+]
- CoA (MNXM727276; chebi:57287), C21H32N7O16P3S, charge -4, SMILES CC(C)(COP(=O)([O-])OP(=O)([O-])OC[C@H]1O[C@@H](N2C=NC3=C2N=CN=C3N)[C@H](O)[C@@H]1OP(=O)([O-])[O-])[C@@H](O)C(=O)NCCC(=O)NCCS
- a malonyl-[holo malonate decarboxylase acyl-carrier protein] (MNXM7505; metacycM:Malonate-Decarboxylases-Malonyl-Form), C32H45N8O24P3S*2, charge -4, SMILES [*]N[C@@H](COP(=O)([O-])OC[C@H]1O[C@H](O[C@@H]2[C@H](O)[C@@H](COP(=O)([O-])OP(=O)([O-])OCC(C)(C)[C@@H](O)C(=O)NCCC(=O)NCCSC(=O)CC(=O)[O-])O[C@H]2N2C=NC3=C2N=CN=C3N)[C@H](O)[C@@H]1O)C([*])=O

The same reaction in each source database:
- ModelSEED rxn45571: Malonyl-CoA + Holo-malonate-decarboxylases = CoA + Malonate-Decarboxylases-Malonyl-Form
